# PaaR regulon

Organism: Delftia acidovorans SPH-1
Source: RegPrecise 3
Regulator type: Transcription factor
Regulation mode: repressor
Size: 15 genes in 3 operons
Method: comparative genomics reconstruction; positions are relative to the first gene's start codon

Regulated operons:
- paaZ. Site: ATTGACCGACCGGACGGTAGGA at -111 (score 6). Genes: paaZ (Daci_0808): Aldehyde dehydrogenase (EC 1.2.1.3), PaaZ.
- paaK-paaA-paaB-paaC-paaD-paaE. Sites: ATAATCCTACCGTCCGGTCGGT at -63 (score 4.6); TCCTACCGTCCGGTCGGTCAAT at -59 (score 5.7). Genes: paaK (Daci_0809): Phenylacetate-coenzyme A ligase (EC 6.2.1.30); paaA (Daci_0810): Phenylacetate-CoA oxygenase, PaaA subunit; paaB (Daci_0811): Phenylacetate-CoA oxygenase, PaaB subunit; paaC (Daci_0812): Phenylacetate-CoA oxygenase, PaaC subunit; paaD (Daci_0813): Phenylacetate-CoA oxygenase, PaaD subunit; paaE (Daci_0814): Probable phenylacetic acid degradation NADH oxidoreductase paaE (EC 1.-.-.-).
- paaF-paaY-paaK-paaR-livK-livH-livM-livF. Site: ATTTACCGACCATTCGGTAAAT at -71 (score 5.2). Genes: paaF (Daci_0568): Enoyl-CoA hydratase (EC 4.2.1.17); paaY (Daci_0569): thioesterase superfamily protein; paaK (Daci_0570): Phenylacetate-coenzyme A ligase (EC 6.2.1.30); paaR (Daci_0571): Transcriptional regulator of phenylacetic acid degradation, TetR family; livK (Daci_0572): Putative branched-chain amino acid ABC transporter, substrate-binding component; livH (Daci_0573): Putative branched-chain amino acid ABC transporter, permease component; livM (Daci_0574): Putative branched-chain amino acid ABC transporter, ATPase component; livF (Daci_0575): Putative branched-chain amino acid ABC transporter, permease component 2.

Biological process: Phenylacetic acid degradation
Effector: Phenylacetyl-CoA
Regulator family: TetR
Regulator locus tag: Daci_0571, Daci_0807
Regulog: PaaR - Comamonadaceae
